MNXR198874: 5-amino-6-(5-phosphoribosylamino)uracil reductase

Reaction: 5-amino-6-(5-phospho-D-ribitylamino)uracil + NADP(+) = 5-amino-6-(5-phospho-D-ribosylamino)uracil + H(+) + NADPH
Mass and charge balanced.
Compounds:
- 5-amino-6-(5-phospho-D-ribitylamino)uracil (MNXM1365374; chebi:58421), C9H15N4O9P, charge -2, SMILES NC1=C(NC[C@H](O)[C@H](O)[C@H](O)COP(=O)([O-])[O-])NC(=O)NC1=O
- NADP(+) (MNXM5; chebi:58349), C21H25N7O17P3, charge -3, SMILES NC(=O)C1=CC=C[N+]([C@@H]2O[C@H](COP(=O)([O-])OP(=O)([O-])OC[C@H]3O[C@@H](N4C=NC5=C4N=CN=C5N)[C@H](OP(=O)([O-])[O-])[C@@H]3O)[C@@H](O)[C@H]2O)=C1
- 5-amino-6-(5-phospho-D-ribosylamino)uracil (MNXM1368394; chebi:58453), C9H13N4O9P, charge -2, SMILES NC1=C(N[C@@H]2O[C@H](COP(=O)([O-])[O-])[C@@H](O)[C@H]2O)NC(=O)NC1=O
- H(+) (MNXM1; mnx:PROTON), H, charge 1, SMILES [H+]
- NADPH (MNXM738702; chebi:57783), C21H26N7O17P3, charge -4, SMILES NC(=O)C1=CN([C@@H]2O[C@H](COP(=O)([O-])OP(=O)([O-])OC[C@H]3O[C@@H](N4C=NC5=C4N=CN=C5N)[C@H](OP(=O)([O-])[O-])[C@@H]3O)[C@@H](O)[C@H]2O)C=CC1
EC numbers: 1.1.1.193 (5-amino-6-(5-phosphoribosylamino)uracil reductase)

The same reaction in each source database:
- BiGG APRAUR (5-amino-6-(5-phosphoribosylamino)uracil reductase): 5-Amino-6-(5'-phosphoribitylamino)uracil + Nicotinamide adenine dinucleotide phosphate = 5-Amino-6-(5'-phosphoribosylamino)uracil + H+ + Nicotinamide adenine dinucleotide phosphate - reduced
- BiGG AUNOR (5-amino-6-(5-phosphoribitylamino)uracil:NADP+ 1'-oxidoreductase): 5-Amino-6-(5'-phosphoribitylamino)uracil + Nicotinamide adenine dinucleotide phosphate = 5-Amino-6-(5'-phosphoribosylamino)uracil + H+ + Nicotinamide adenine dinucleotide phosphate - reduced
- KEGG R03458 (5-amino-6-(5-phosphoribitylamino)uracil:NADP+ 1'-oxidoreductase): 5-Amino-6-(5'-phospho-D-ribitylamino)uracil + NADP+ <=> 5-Amino-6-(5'-phosphoribosylamino)uracil + NADPH + H+
- MetaCyc RIBOFLAVINSYNREDUC-RXN: 5-amino-6-(5-phospho-D-ribitylamino)uracil + NADP+ <= 5-amino-6-(5-phospho-D-ribosylamino)uracil + NADPH + H+
- Rhea 17845: 5-amino-6-(5-phospho-D-ribitylamino)uracil + NADP(+) = 5-amino-6-(5-phospho-D-ribosylamino)uracil + NADPH + H(+)
- SABIO-RK 3252: NADP+ + 5-Amino-6-(5'-phosphoribitylamino)uracil = H+ + NADPH + 5-Amino-6-(5'-phosphoribosylamino)uracil
- VMH APRAUR: Nicotinamide adenine dinucleotide phosphate - reduced + h + 5-Amino-6-(5-phosphoribosylamino)uracil => Nicotinamide adenine dinucleotide phosphate + 5-Amino-6-(5-phosphoribitylamino)uracil
